Pyridoxal 5'-phosphate salvage in Escherichia coli O9:H4 (strain HS)

Class: Cofactor metabolism

Sub-pathway: pyridoxal 5'-phosphate from pyridoxal
Step 1 of 1: Pyridoxine/pyridoxal/pyridoxamine kinase, gene pdxK (EcHS_A2553), UniProt A8A2R4, EC 2.7.1.35
  pyridoxal + ATP = pyridoxal 5'-phosphate + ADP + H(+) [RHEA:10224]
  pyridoxine + ATP = pyridoxine 5'-phosphate + ADP + H(+) [RHEA:25108]
  pyridoxamine + ATP = pyridoxamine 5'-phosphate + ADP + H(+) [RHEA:25104]
  Cofactors: Mg(2+)
  Function: B6-vitamer kinase involved in the salvage pathway of pyridoxal 5'-phosphate (PLP). Catalyzes the phosphorylation of pyridoxine (PN), pyridoxal (PL), and pyridoxamine (PM), forming their respective 5'-phosphorylated esters, i.e. PNP, PLP and PMP.
  Evidence for the pathway: by sequence model

Sub-pathway: pyridoxamine 5'-phosphate from pyridoxamine
Step 1 of 1: Pyridoxine/pyridoxal/pyridoxamine kinase, gene pdxK (EcHS_A2553), UniProt A8A2R4, EC 2.7.1.35
  pyridoxal + ATP = pyridoxal 5'-phosphate + ADP + H(+) [RHEA:10224]
  pyridoxine + ATP = pyridoxine 5'-phosphate + ADP + H(+) [RHEA:25108]
  pyridoxamine + ATP = pyridoxamine 5'-phosphate + ADP + H(+) [RHEA:25104]
  Cofactors: Mg(2+)
  Evidence for the pathway: by sequence model

Sub-pathway: pyridoxal 5'-phosphate from pyridoxamine 5'-phosphate
Step 1 of 1: Pyridoxine/pyridoxamine 5'-phosphate oxidase, gene pdxH (EcHS_A1714), UniProt A8A0I1, EC 1.4.3.5
  pyridoxamine 5'-phosphate + O2 + H2O = pyridoxal 5'-phosphate + H2O2 + NH4(+) [RHEA:15817]
  pyridoxine 5'-phosphate + O2 = pyridoxal 5'-phosphate + H2O2 [RHEA:15149]
  Cofactors: FMN
  Evidence for the pathway: by sequence model

Sub-pathway: pyridoxine 5'-phosphate from pyridoxine
Step 1 of 1: Pyridoxine/pyridoxal/pyridoxamine kinase, gene pdxK (EcHS_A2553), UniProt A8A2R4, EC 2.7.1.35
  pyridoxal + ATP = pyridoxal 5'-phosphate + ADP + H(+) [RHEA:10224]
  pyridoxine + ATP = pyridoxine 5'-phosphate + ADP + H(+) [RHEA:25108]
  pyridoxamine + ATP = pyridoxamine 5'-phosphate + ADP + H(+) [RHEA:25104]
  Cofactors: Mg(2+)
  Evidence for the pathway: by sequence model

Sub-pathway: pyridoxal 5'-phosphate from pyridoxine 5'-phosphate
Step 1 of 1: Pyridoxine/pyridoxamine 5'-phosphate oxidase, gene pdxH (EcHS_A1714), UniProt A8A0I1, EC 1.4.3.5
  pyridoxamine 5'-phosphate + O2 + H2O = pyridoxal 5'-phosphate + H2O2 + NH4(+) [RHEA:15817]
  pyridoxine 5'-phosphate + O2 = pyridoxal 5'-phosphate + H2O2 [RHEA:15149]
  Cofactors: FMN
  Function: Catalyzes the oxidation of either pyridoxine 5'-phosphate (PNP) or pyridoxamine 5'-phosphate (PMP) into pyridoxal 5'-phosphate (PLP).
  Evidence for the pathway: by sequence model
